Category: Fetal spleen abd thymus
Organism: Homo sapiens
Source: UniProt tissue, tissue

Members (2):
1. ORMDL1, ORMDL2